Organism: Mycobacterium bovis (strain BCG / Pasteur 1173P2)

Member: Coproporphyrin III ferrochelatase, gene cpfC (BCG_1547), UniProt A1KIS5, EC 4.99.1.9
  coproporphyrin III + Fe(2+) => Fe-coproporphyrin III + 2 H(+) [RHEA:49572]
  Location: Cytoplasm
  Evidence for the pathway: by sequence model

Pathway: protoheme biosynthesis (porphyrin-containing compound metabolism) in Mycobacterium bovis (strain BCG / Pasteur 1173P2).
